Proteomic analysis of the genes in Xllp08 and wild-type E
Genetic engineering of Escherichia coli to improve L-phenylalanine production. Yongfei Liu, et al. BMC Biotechnol. 2018;18:5. PMC5791370, F4

Proteomic analysis of the genes in Xllp08 and wild-type E. coli W3110. a Comparison of central carbon metabolism between wild-type W3110 and Xllp08. Two precursors (PEP and E4P) of the L-Phe synthesis were located in the EMP pathway and PP pathway respectively, the distribution of which would directly affect the L-Phe production and yield. The red data meant upregulation and green data meant downregulation. b The great disparity between two studied strains in the aromatic amino acid synthesis pathway. This figure showed comparion of enzymes in the L-Phe generating pathway between Xllp08 strain and wild-type E. coli W3110

Text mining of the figure suggests these Homo sapiens genes: CIT, MAL, PPY, SDHA, SDHB
